Regulog: AraR - Bacteroidaceae
Species: Bacteroidaceae
Database: RegPrecise 3
Biological process: Arabinose utilization
Effector: Arabinose
Regulator family: NrtR
Regulator type: Transcription factor
Regulation mode: repressor
Genomes: Bacteroides thetaiotaomicron VPI-5482 (28 genes); Bacteroides ovatus ATCC 8483 (10 genes); Bacteroides uniformis ATCC 8492 (12 genes); Bacteroides vulgatus ATCC 8482 (6 genes); Bacteroides eggerthii DSM 20697 (7 genes); Bacteroides dorei DSM 17855 (6 genes); Bacteroides plebeius DSM 17135 (7 genes); Bacteroides cellulosilyticus DSM 14838 (14 genes)
Most common sites: AAAGTGTTACTTTTACACCCA, AGAGTGTATTTGATACACCAA, AAAGTGTAGGAAATACACTTT, AAATTGTATTATCTACACTCT, AAAGTGTAAAAAAGACACTTA, ATAATGTAAAATCTACACTCA

Regulated gene orthologs, most conserved first:
- araM (L-arabinose mutarotase): 8 of 8 genomes (BT0356, BACOVA_01715, BACUNI_01357, BVU_2324, BACEGG_01536, BACDOR_03634, BACPLE_02214, BACCELL_05604)
- araP (Predicted sodium-dependent arabinose transporter, MFS family): 8 of 8 genomes (BT0355, BACOVA_01714, BACUNI_01358, BVU_2323, BACEGG_01535, BACDOR_03633, BACPLE_02216, BACCELL_05605)
- araR (Transcriptional regulator for arabinose utilization, NrtR family): 8 of 8 genomes (BT0354, BACOVA_01713, BACUNI_01359, BVU_2322, BACEGG_01534, BACDOR_03632, BACPLE_02213, BACCELL_05606)
- araD (L-ribulose-5-phosphate 4-epimerase (EC 5.1.3.4)): 8 of 8 genomes (BT0353, BACOVA_01712, BACUNI_01360, BVU_2321, BACEGG_01533, BACDOR_03631, BACPLE_02212, BACCELL_05607)
- araA (L-arabinose isomerase (EC 5.3.1.4)): 8 of 8 genomes (BT0351, BACOVA_01711, BACUNI_01361, BVU_2320, BACEGG_01532, BACDOR_03630, BACPLE_02211, BACCELL_05608)
- araB (Ribulokinase (EC 2.7.1.16)): 8 of 8 genomes (BT0350, BACOVA_01710, BACUNI_01362, BVU_2319, BACEGG_01531, BACDOR_03629, BACPLE_02210, BACCELL_05609)
- abf1 (Alpha-N-arabinofuranosidase (EC 3.2.1.55), GH51 family): 4 of 8 genomes (BT0348, BACOVA_01708, BACPLE_02644, BACCELL_05611)
- agaL (alpha-glucosidase, GH97 family): 4 of 8 genomes (BACOVA_03484, BACUNI_03328, BACEGG_00165, BACCELL_00859)
- COG3533 (COG3533 secreted protein): 3 of 8 genomes (BT0349, BACOVA_01709, BACCELL_05610)
- abf3 (alpha-N-arabinofuranosidase, GH51 family): 3 of 8 genomes (BACOVA_03483, BACUNI_03329, BACCELL_00860)
- abn3 (Arabinoxylan arabinofuranohydrolase, GH43 family): 2 of 8 genomes (BACUNI_03327, BACCELL_00858)
- abf4 (alpha-N-arabinofuranosidase, GH51 family): 2 of 8 genomes (BACUNI_03331, BACCELL_00861)
- bgaL (beta-galactosidase, GH2 family): 2 of 8 genomes (BACUNI_03332, BACCELL_00862)
- BT4163 (Fasciclin, PF02469 family): 1 of 8 genomes (BT4163)
- susC_Rgu-3 (TonB-dependent outer membrane transporter of rhamnogalacturonan oligosaccharides): 1 of 8 genomes (BT4164)
- susD_Rgu-3 (Outer membrane polysaccharide binding protein for rhamnogalacturonan oligosaccharides): 1 of 8 genomes (BT4165)
- BT4166 (hypothetical protein, DUF5075, DUF5076): 1 of 8 genomes (BT4166)
- BT4167 (Fasciclin domain, PF02469 family): 1 of 8 genomes (BT4167)
- susC_Rgu-4 (TonB-dependent outer membrane transporter of rhamnogalacturonan oligosaccharides): 1 of 8 genomes (BT4168)
- susD_Rgu-4 (Outer membrane polysaccharide binding protein for rhamnogalacturonan oligosaccharides): 1 of 8 genomes (BT4169)
- pelL (Pectate lyase L (EC 4.2.2.2)): 1 of 8 genomes (BT4170)
- BT4171 (hypothetical protein, PF16408 family): 1 of 8 genomes (BT4171)
- BT0352 (hypothetical protein): 1 of 8 genomes (BT0352)
- PF13385 (Concanavalin A-like lectin/glucanases superfamily): 1 of 8 genomes (BT0365)
- susC_Ara-1 (TonB-dependent outer membrane transporter of arabinan oligosaccharides): 1 of 8 genomes (BT0364)
- susD_Ara-1 (Outer membrane polysaccharide binding protein for arabinan oligosaccharides): 1 of 8 genomes (BT0363)
- susC_Ara-2 (TonB-dependent outer membrane transporter of arabinan oligosaccharides): 1 of 8 genomes (BT0362)
- susD_Ara-2 (Outer membrane polysaccharide binding protein for arabinan oligosaccharides): 1 of 8 genomes (BT0361)
- abn1 (Arabinan endo-1,5-alpha-L-arabinosidase): 1 of 8 genomes (BT0360)
- sbp_Ara-4 (ix-beta-propeller protein, cell surface exposed, putatively involved in arabinan binding): 1 of 8 genomes (BT3047)
- susC_Ara-4 (TonB-dependent outer membrane transporter of arabinan oligosaccharides): 1 of 8 genomes (BT3046)
- susD_Ara-4 (Outer membrane polysaccharide binding protein for arabinan oligosaccharides): 1 of 8 genomes (BT3045)
- BT3044 (Hypothetical protein, presumably involved in arabinan utilization): 1 of 8 genomes (BT3044)
- SSF48208 (Six-hairpin glycosidase-like): 1 of 8 genomes (BACUNI_03330)
- abn4 (arabinan endo-1,5-alpha-L-arabinosidase, GH43 family): 1 of 8 genomes (BACCELL_00863)
